Regulation of HSPA9/mt-Hsp70 by GRPEL2_mitochondrial protein import (Human)
GO-CAM causal activity model. Organism: Homo sapiens.
Gene products: GRPEL2, HSPA9, TIMM23

Steps, upstream to downstream:
1. adenyl-nucleotide exchange factor activity, enabled by GRPEL2 (part of PAM complex, Tim23 associated import motor) [direct assay: PMID 28848044]
   input: HSPA9 [PMID 28848044]
   occurs in: mitochondrial matrix [GO_REF:0000044]
   part of: protein import into mitochondrial matrix [PMID 28848044]
   directly positively regulates (+) step 3 (HSPA9 protein folding chaperone) [direct assay: PMID 28848044]
2. transmembrane protein transporter activity, enabled by TIMM23 (part of TIM23 mitochondrial import inner membrane translocase complex) [sequence similarity: GO_REF:0000024]
   occurs in: mitochondrial inner membrane [PMID 25997101]
   part of: protein import into mitochondrial matrix [PMID 10339406]
   directly positively regulates (+) step 3 (HSPA9 protein folding chaperone) [sequence similarity: GO_REF:0000024]
3. protein folding chaperone, enabled by HSPA9 (part of PAM complex, Tim23 associated import motor) [biological aspect of ancestor: GO_REF:0000033]
   occurs in: mitochondrial matrix [GO_REF:0000024]
   part of: protein import into mitochondrial matrix [GO_REF:0000024]